# ECM interaction: FN1
Organism: Homo sapiens
Source: ICELLNET v2

Ligand -> receptor pairs (+ joins subunits):
1. FN1 -> ITGA2B+ITGB3 (PMID 33731188)
2. FN1 -> ITGAV+ITGB3 (PMID 33731188)
3. FN1 -> ITGB1+ITGAV (PMID 33731188, 8314844)
4. FN1 -> ITGB6+ITGAV (PMID 8120056, 33731188)
5. FN1 -> ITGB1+ITGA9 (PMID 11839764)
6. FN1 -> ITGB1+ITGA8 (PMID 33731188)
7. FN1 -> ITGB1+ITGA5 (PMID 33731188)
8. FN1 -> ITGB1+ITGA4 (PMID 11839764, 33731188)
9. FN1 -> ITGB7+ITGA4 (PMID 33731188)
10. FN1 -> ITGB1+ITGA3 (PMID 33731188)

Ligand-side genes: FN1 (Fibronectin)
Receptor genes: ITGA2B (Integrin alpha-IIb); ITGA3 (Integrin alpha-3); ITGA4 (Integrin alpha-4); ITGA5 (Integrin alpha-5); ITGA8 (Integrin alpha-8); ITGA9 (Integrin alpha-9); ITGAV (Integrin alpha-V); ITGB1 (Integrin beta-1); ITGB3 (Integrin beta-3); ITGB6 (Integrin beta-6); ITGB7 (Integrin beta-7)